Uncharacterized transporter yaaJ (yaaJ, PA3641)

Organism: Pseudomonas aeruginosa PAO1
Location: Cell inner membrane; Multi-pass membrane protein (Potential)
General function: Involved in sodium:amino acid symporter activity
Specific function: Specific function unknown

Metabolites:
Glycine; L-Alanine; Sodium

Gene Ontology:
Component: cell part; membrane
Function: organic acid transmembrane transporter activity; organic acid:sodium symporter activity; sodium:amino acid symporter activity; substrate-specific transmembrane transporter activity; transmembrane transporter activity; transporter activity
Process: cation transport; establishment of localization; ion transport; monovalent inorganic cation transport; sodium ion transport; transport